7,8-dihydroneopterin triphosphate biosynthesis in Clostridium perfringens (strain ATCC 13124 / DSM 756 / JCM 1290 / NCIMB 6125 / NCTC 8237 / Type A)

Class: Cofactor biosynthesis

Sub-pathway: 7,8-dihydroneopterin triphosphate from GTP
Step 1 of 1: GTP cyclohydrolase 1, gene folE (CPF_1274), UniProt Q0TRM0, EC 3.5.4.16
  GTP + H2O = 7,8-dihydroneopterin 3'-triphosphate + formate + H(+) [RHEA:17473]
  Evidence for the pathway: by sequence model
